COX6A1 (cytochrome c oxidase subunit VIa polypeptide 1)
Signalling relations curated in SPIKE. Organism: Homo sapiens.

- Interacts with: GRB2 (Y2H) [PMID 18624398]